Pathway: estrogen biosynthesis
Organism: Homo sapiens (Human)

Class: Steroid biosynthesis

Member: Dehydrogenase/reductase SDR family member 11, gene DHRS11, UniProt Q6UWP2, EC 1.1.1.270, 1.1.1.62
  a 17-oxo steroid + NADPH + H(+) => a 17beta-hydroxy steroid + NADP(+) [RHEA:69284] PMID:26920053, PMID:31926269
  a 3beta-hydroxysteroid + NADP(+) = a 3-oxosteroid + NADPH + H(+) [RHEA:34787] PMID:26920053
  17beta-estradiol + NADP(+) = estrone + NADPH + H(+) [RHEA:24616] PMID:26920053
  androst-4-ene-3,11,17-trione + NADPH + H(+) => 17beta-hydroxyandrost-4-ene-3,11-dione + NADP(+) [RHEA:53484] PMID:31926269
  5alpha-androstan-3,11,17-trione + NADPH + H(+) => 17beta-hydroxy-5alpha-androstan-3,11-dione + NADP(+) [RHEA:85531] PMID:31926269
  3alpha-hydroxy-5alpha-androstan-11,17-dione + NADPH + H(+) => 3alpha,17beta-dihydroxy-5alpha-androstan-11-one + NADP(+) [RHEA:85543] PMID:31926269
  Regulation: Inhibited by flavonoids including apigenin, luteolin, genistein, kaempferol and quercetin and also by carbenoxolone, zearalenone, glycyrrhetinic, curcumin and flufenamic acid.
  Location: Secreted
  Evidence for the pathway: curator inference (PMID:26920053)
Member: 17-beta-hydroxysteroid dehydrogenase type 1, gene HSD17B1, UniProt P14061, EC 1.1.1.51, 1.1.1.62
  17beta-estradiol + NAD(+) = estrone + NADH + H(+) [RHEA:24612] PMID:8994190
  estrone + NADPH + H(+) => 17beta-estradiol + NADP(+) [RHEA:24616]
  androst-4-ene-3,17-dione + NADPH + H(+) => testosterone + NADP(+) [RHEA:14981]
  Location: Cytoplasm
  Evidence for the pathway: experimental (PMID:8994190)
Member: Very-long-chain 3-oxoacyl-CoA reductase, gene HSD17B12, UniProt Q53GQ0, EC 1.1.1.330, 1.1.1.62
  a very-long-chain (3R)-3-hydroxyacyl-CoA + NADP(+) = a very-long-chain 3-oxoacyl-CoA + NADPH + H(+) [RHEA:48680] PMID:12482854
  17beta-estradiol + NAD(+) = estrone + NADH + H(+) [RHEA:24612] PMID:16166196
  17beta-estradiol + NADP(+) = estrone + NADPH + H(+) [RHEA:24616] PMID:16166196
  3-oxooctadecanoyl-CoA + NADPH + H(+) = (3R)-hydroxyoctadecanoyl-CoA + NADP(+) [RHEA:39151] PMID:12482854
  (7Z,10Z,13Z,16Z)-3-oxodocosatetraenoyl-CoA + NADPH + H(+) = (3R)-hydroxy-(7Z,10Z,13Z,16Z)-docosatetraenoyl-CoA + NADP(+) [RHEA:39323] PMID:12482854
  3-oxo-(7Z,10Z,13Z,16Z,19Z)-docosapentaenoyl-CoA + NADPH + H(+) = (3R)-hydroxy-(7Z,10Z,13Z,16Z,19Z)-docosapentaenoyl-CoA + NADP(+) [RHEA:39459] PMID:12482854
  3-oxo-(8Z,11Z,14Z)-eicosatrienoyl-CoA + NADPH + H(+) = (3R)-hydroxy-(8Z,11Z,14Z)-eicosatrienoyl-CoA + NADP(+) [RHEA:39311] PMID:12482854
  Location: Endoplasmic reticulum membrane; Multi-pass membrane protein
  Evidence for the pathway: experimental (PMID:16166196)
Member: 3-keto-steroid reductase/17-beta-hydroxysteroid dehydrogenase 7, gene HSD17B7, UniProt P56937, EC 1.1.1.270, 1.1.1.210, 1.1.1.62
  estrone + NADPH + H(+) => 17beta-estradiol + NADP(+) [RHEA:24616] PMID:12574203, PMID:12732193, PMID:19772289
  a 3-oxosteroid + NADPH + H(+) => a 3beta-hydroxysteroid + NADP(+) [RHEA:34787] PMID:12829805, PMID:20659585
  3-dehydro-4alpha-methylzymosterol + NADPH + H(+) => 4alpha-methylzymosterol + NADP(+) [RHEA:36379] PMID:20659585
  zymosterone + NADPH + H(+) => zymosterol + NADP(+) [RHEA:33459] PMID:11165030, PMID:12829805
  4alpha-methyl-5alpha-cholest-8-en-3-one + NADPH + H(+) => 4alpha-methyl-5alpha-cholest-8-en-3beta-ol + NADP(+) [RHEA:46832] PMID:20659585
  4alpha-methyl-5alpha-cholest-7-en-3-one + NADPH + H(+) => 4alpha-methyl-5alpha-cholest-7-en-3beta-ol + NADP(+) [RHEA:18409]
  5alpha-cholest-8-en-3-one + NADPH + H(+) => 5alpha-cholest-8-en-3beta-ol + NADP(+) [RHEA:46852] PMID:11165030
  17beta-hydroxy-5alpha-androstan-3-one + NADPH + H(+) => 5alpha-androstane-3beta,17beta-diol + NADP(+) [RHEA:16297] PMID:12574203, PMID:12732193, PMID:19772289
  progesterone + NADPH + H(+) => 3beta-hydroxypregn-4-ene-20-one + NADP(+) [RHEA:46216] PMID:12574203, PMID:12732193
  Regulation: Estradiol 17-beta-dehydrogenase and dihydrotestosterone oxidoreductase activities are selectively inhibited by 4-methyl-4-aza-5alpha-androstane derivatives, such as 17beta-[(N-Heptyl)methylamino]-4-aza-5r-androstan-3-one and 17beta-(N-Decylformamido)-4-aza-5r-androstan-3-one.
  Location: Endoplasmic reticulum membrane; Single-pass membrane protein
  Evidence for the pathway: experimental (PMID:12574203, PMID:12732193, PMID:19772289)
Member: (3R)-3-hydroxyacyl-CoA dehydrogenase, gene HSD17B8, UniProt Q92506, EC 1.1.1.n12, 1.1.1.62, 1.1.1.239
  a (3R)-3-hydroxyacyl-CoA + NAD(+) => a 3-oxoacyl-CoA + NADH + H(+) [RHEA:32711] PMID:19571038, PMID:25203508
  17beta-estradiol + NAD(+) <=> estrone + NADH + H(+) [RHEA:24612] PMID:17978863
  testosterone + NAD(+) => androst-4-ene-3,17-dione + NADH + H(+) [RHEA:14929] PMID:17978863
  17beta-hydroxy-5alpha-androstan-3-one + NAD(+) => 5alpha-androstan-3,17-dione + NADH + H(+) [RHEA:41992] PMID:17978863
  Location: Mitochondrion matrix
  Function: Required for the solubility and assembly of the heterotetramer 3-ketoacyl-[acyl carrier protein] (ACP) reductase functional complex (KAR or KAR1) that forms part of the mitochondrial fatty acid synthase (mtFAS). Alpha-subunit of the KAR complex that acts as a scaffold protein required for the stability of carbonyl reductase type-4 (CBR4, beta-subunit of the KAR complex) and for its 3-ketoacyl-ACP reductase activity, thereby participating in mitochondrial fatty acid biosynthesis. Catalyzes the NAD-dependent conversion of (3R)-3-hydroxyacyl-CoA into 3-ketoacyl-CoA (3-oxoacyl-CoA) with no chain length preference; this enzymatic activity is not needed for the KAR function (PubMed:19571038, PubMed:25203508, PubMed:30508570). Prefers (3R)-3-hydroxyacyl-CoA over (3S)-3-hydroxyacyl-CoA and displays enzymatic activity only in the presence of NAD(+) (PubMed:19571038). Cooperates with enoyl-CoA hydratase 1 in mitochondria, together they constitute an alternative route to the auxiliary enzyme pathways for the breakdown of Z-PUFA (cis polyunsaturated fatty acid) enoyl-esters (Probable) (PubMed:30508570). NAD-dependent 17-beta-hydroxysteroid dehydrogenase with highest activity towards estradiol (17beta-estradiol or E2). Has very low activity towards testosterone and dihydrotestosterone (17beta-hydroxy-5alpha-androstan-3-one). Primarily an oxidative enzyme, it can switch to a reductive mode determined in the appropriate physiologic milieu and catalyze the reduction of estrone (E1) to form biologically active 17beta-estradiol (PubMed:17978863).
  Evidence for the pathway: experimental (PMID:17978863)
